MBF1 (SGD:S000007253)
GO-CAM causal activity model. Organism: Saccharomyces cerevisiae S288C.

Annotated activities:
- MBF1 has ribosome binding; occurs in cytoplasm; part of GCN2-mediated signaling [direct assay, genetic interaction, mutant phenotype: PMID 39566505]
Other statements:
- MBF1 (located in mitochondrion) [high throughput direct assay: PMID 16823961]
- MBF1 (located in nucleus) [direct assay: PMID 39566505]